A compound

[Reactions]
- D-Ornithine <=> this compound (R02460)

[Pathways]
- D-Amino acid metabolism (map00470)
- Metabolic pathways (map01100)
- ABC transporters (map02010)
- Two-component system (map02020)

Name of this compound: Bacitracin
KEGG compound C01667

[Comment]
- Antibiotic polypeptide complex produced by Bacillus subtilis and licheniformis. Bacitracin A is the major component in this complex.
- Same as: D00128

[Cross-references]
- CAS: 1405-87-4
- PubChem: 4814
- NIKKAJI: J5.143H
